EC 3.1.11.1: exodeoxyribonuclease I

Reaction catalysed:
- Exonucleolytic cleavage in the 3'- to 5'-direction to yield nucleoside 5'-phosphates
Other names: E.coli exonuclease I; exonuclease I
Comments:
- Preference for single-stranded DNA.
- The Escherichia coli enzyme hydrolyzes glucosylated DNA.
- Similar enzymes; mammalian DNase III, exonuclease IV, T2- and T4-induced exodeoxyribonucleases.
- Formerly EC 3.1.4.25.
Class: Hydrolases (EC 3.-.-.-) > Acting on ester bonds (EC 3.1.-.-) > Exodeoxyribonucleases producing 5'-phosphomonoesters (EC 3.1.11.-)
Cofactors recorded on its proteins: Mg(2+) (8), Mn(2+) (3), Zn(2+) (1)

Swiss-Prot proteins (50 in 42 organisms):
- Archaeoglobus fulgidus (strain ATCC 49558 / DSM 4304 / JCM 9628 / NBRC 100126 / VC-16): polC (O28552), polB (O28484)
- Bacillus subtilis (strain 168): polX (P94544)
- Buchnera aphidicola subsp. Acyrthosiphon pisum (strain APS) (Acyrthosiphon pisum symbiotic bacterium): sbcB (P57620)
- Buchnera aphidicola subsp. Baizongia pistaciae (strain Bp): sbcB (Q89A43)
- Buchnera aphidicola subsp. Schizaphis graminum (strain Sg): sbcB (Q8K923)
- Cenarchaeum symbiosum (strain A): polC (A0RYM0)
- Enterobacteria phage T4 (Bacteriophage T4): dexA (P04536)
- Escherichia coli (strain K12): sbcB (P04995)
- Haemophilus influenzae (strain ATCC 51907 / DSM 11121 / KW20 / Rd): sbcB (P45188)
- Haloarcula marismortui (strain ATCC 43049 / DSM 3752 / JCM 8966 / VKM B-1809) (Halobacterium marismortui): polC (Q5UZ40)
- Halobacterium salinarum (strain ATCC 29341 / DSM 671 / R1): polB (B0R7U1)
- Halobacterium salinarum (strain ATCC 700922 / JCM 11081 / NRC-1) (Halobacterium halobium): polC (Q9HMX8), polB (Q9HMR7)
- Haloquadratum walsbyi (strain DSM 16790 / HBSQ001): polC (Q18ER3)
- Homo sapiens (Human): EXD2 (Q9NVH0)
- Methanocaldococcus jannaschii (strain ATCC 43067 / DSM 2661 / JAL-1 / JCM 10045 / NBRC 100440) (Methanococcus jannaschii): polC (Q59024), polB (Q58113)
- Methanocella arvoryzae (strain DSM 22066 / NBRC 105507 / MRE50): polC (Q0W5U6)
- Methanococcoides burtonii (strain DSM 6242 / NBRC 107633 / OCM 468 / ACE-M): polC (Q12TF2)
- Methanococcus maripaludis (strain C5 / ATCC BAA-1333): polC (A4G0G9)
- Methanococcus maripaludis (strain C6 / ATCC BAA-1332): polC (A9A8R5)
- Methanococcus maripaludis (strain C7 / ATCC BAA-1331): polC (A6VI14)
- Methanococcus maripaludis (strain DSM 14266 / JCM 13030 / NBRC 101832 / S2 / LL): polC (Q6M191)
- Methanococcus vannielii (strain ATCC 35089 / DSM 1224 / JCM 13029 / OCM 148 / SB): polC (A6URH2)
- Methanocorpusculum labreanum (strain ATCC 43576 / DSM 4855 / Z): polC (A2SU54)
- Methanoculleus marisnigri (strain ATCC 35101 / DSM 1498 / JR1): polC (A3CXE7)
- Methanopyrus kandleri (strain AV19 / DSM 6324 / JCM 9639 / NBRC 100938): polC (Q8TUV3)
- Methanosarcina acetivorans (strain ATCC 35395 / DSM 2834 / JCM 12185 / C2A): polC (Q8THG5)
- Methanosarcina barkeri (strain Fusaro / DSM 804): polC (Q46E19)
- Methanosarcina mazei (strain ATCC BAA-159 / DSM 3647 / Goe1 / Go1 / JCM 11833 / OCM 88) (Methanosarcina frisia): polC (Q8PXH2)
- Methanosphaera stadtmanae (strain ATCC 43021 / DSM 3091 / JCM 11832 / MCB-3): polC (Q2NHG2)
- Methanospirillum hungatei JF-1 (strain ATCC 27890 / DSM 864 / NBRC 100397 / JF-1): polC (Q2FSF9)
- Methanothermobacter thermautotrophicus (strain ATCC 29096 / DSM 1053 / JCM 10044 / NBRC 100330 / Delta H) (Methanobacterium thermoautotrophicum): polC (O27579), polB (O27456)
- Methanothrix thermoacetophila (strain DSM 6194 / JCM 14653 / NBRC 101360 / PT) (Methanosaeta thermophila): polC (A0B8K5)
- Mus musculus (Mouse): Exd2 (Q8VEG4)
- Nanoarchaeum equitans (strain Kin4-M): polC (Q74N29)
- Natronomonas pharaonis (strain ATCC 35678 / DSM 2160 / CIP 103997 / JCM 8858 / NBRC 14720 / NCIMB 2260 / Gabara) (Halobacterium pharaonis): polC (Q3IU54)
- Picrophilus torridus (strain ATCC 700027 / DSM 9790 / JCM 10055 / NBRC 100828 / KAW 2/3): polC (Q6L1K9)
- Pyrococcus abyssi (strain GE5 / Orsay): polC (Q9V2F4), polB (Q9V2F3)
- Pyrococcus furiosus (strain ATCC 43587 / DSM 3638 / JCM 8422 / Vc1): polC (P81409), polB (P81412)
- Pyrococcus horikoshii (strain ATCC 700860 / DSM 12428 / JCM 9974 / NBRC 100139 / OT-3): polC (O57861), polB (O57863)
- Thermococcus kodakarensis (strain ATCC BAA-918 / JCM 12380 / KOD1) (Pyrococcus kodakaraensis (strain KOD1)): polC (Q5JET0)
- Thermoplasma acidophilum (strain ATCC 25905 / DSM 1728 / JCM 9062 / NBRC 15155 / AMRC-C165): polC (Q9HM33), polB (Q9HLK5)
- Thermoplasma volcanium (strain ATCC 51530 / DSM 4299 / JCM 9571 / NBRC 15438 / GSS1): polC (Q97CR6)
